# C1b-C1c:*-C6a:C4a+N1a-C4a+N1a
KEGG reaction class RC01634 (atom-type changes at the reaction centre, the different atoms and the matched atoms)

Substrate-product pairs
  Aminoacetaldehyde / 2-Aminomalonate semialdehyde

Reactions
  2-Aminomalonate semialdehyde <=> Aminoacetaldehyde + CO2 (R06830)
